A pathway in Fusarium graminearum.

Steps of the pathway (the order is not curated; it follows the arrows of the diagram):
1. Farnesyl pyrophosphate is converted to Trichodiene (catalysed by Tri5)
2. Trichodiene is converted to 2-Hydroxytrichodiene (catalysed by Tri4)
3. 2-Hydroxytrichodiene is converted to 12,13-Epoxy-9,10-trichoene-2-ol (catalysed by GeneProduct)
4. 12,13-Epoxy-9,10-trichoene-2-ol is converted to Isotrichodiol (catalysed by GeneProduct)
5. Isotrichodiol leads to Isotrichotriol (catalysed by Catalyst)
6. Isotrichotriol leads to Trichotriol (catalysed by Catalyst)
7. Trichotriol leads to Isotrichodermol (catalysed by Catalyst)
8. Isotrichodermol leads to Isotrichodermin (catalysed by Tri101)
9. Isotrichodermin leads to 15-decalonectrin (catalysed by Tri11)
10. 15-decalonectrin leads to Calonectrin (catalysed by Tri3)
11. Calonectrin leads to Product (catalysed by Tri13 B)
12. Calonectrin leads to 8-Hydroxycalonectrin (catalysed by Catalyst)
13. Product leads to Triacetoxyscirpenol (catalysed by Tri7 B)
14. Triacetoxyscirpenol leads to 7,8-Hydroxy-triacetoxyscirpenol (catalysed by Tri1)
15. 7,8-Hydroxy-triacetoxyscirpenol leads to 3,15-Diacetylnivalenol (catalysed by Catalyst)
16. 3,15-Diacetylnivalenol leads to 4,15-diANIV (catalysed by Tri8)
17. 4,15-diANIV leads to Nivalenol (catalysed by Catalyst)
18. 8-Hydroxycalonectrin leads to 7,8-Dihydroxycalonectrin (catalysed by Catalyst)
19. 7,8-Dihydroxycalonectrin leads to 3,15-Diacetyldeoxynivalenol (catalysed by Catalyst)
20. 3,15-Diacetyldeoxynivalenol leads to 15-ADON (catalysed by Tri8)
21. 15-ADON leads to Deoxynivlenol DON (catalysed by Catalyst)

Also drawn, without a connecting line: Tri6; Tri10; Tri12; Tri13 A; Tri7 A

Gene products (14): Tri8, Tri7 B, Tri101, Tri5, Tri11, Tri3, Tri1, Tri13 B, Tri4, Tri7 A, Tri13 A, Tri6, Tri10, Tri12

Small molecules: Trichodiene (CHEBI:15861), 2-Hydroxytrichodiene, Product, Farnesyl pyrophosphate (HMDB0000961), 4,15-diANIV, 12,13-Epoxy-9,10-trichoene-2-ol, Isotrichotriol, Isotrichodiol, Trichotriol (Chemspider 10204911), Isotrichodermol (Chemspider 165671), Isotrichodermin (Chemspider 110985), 15-decalonectrin, Calonectrin (Chemspider 9648393), Triacetoxyscirpenol (Chemspider 65844), 7,8-Hydroxy-triacetoxyscirpenol, 3,15-Diacetylnivalenol, 8-Hydroxycalonectrin (Chemspider 469583), 7,8-Dihydroxycalonectrin (Chemspider 484624), 3,15-Diacetyldeoxynivalenol (Chemspider 113028), 15-ADON, Deoxynivlenol DON, Nivalenol (Chemspider 29515)

This is the pathway: DON mycotoxin biosynthesis
Organism: Fusarium graminearum. WikiPathways WP2258.
Classified as: deoxynivalenol biosynthetic pathway; disease pathway

Gibberella zeae (Fusarium graminearum) is a fungal pathogen of major staple food crops including wheat, maize and rice. The fungus produces a range of mycotoxins including the dexoynivalenol (DON) trichothecene mycotoxin. DON contamination of food crops is a major thread to human and animal health. In wheat, but not in maize, DON was proven to be a virulence factor. Also see Wikipedia article on Vomitoxin.

Diagram labels: Regulators and associated factors
Notes on components:
- Tri101: TRI101 encodes trichothecene 3-O-acetyltransferase (a self-protection factor)
- Tri3: trichothecene 15-O-acetyltransferase
- Tri4: cytochrome P450
- Tri6: trichothecene biosynthesis positive Zinc finger transcription factor
- Tri10: regulatory prtoein with unknown function
- Tri12: Membrane-bound efflux pump
- Tri12: Zinc finger transcription factor
Literature for components:
- Tri5: PMID 9274012, 10931910, 8589414
References:
- Desjardins AE et al. (2000) Analysis of aberrant virulence of Gibberella zeae following transformation-mediated complementation of a trichothecene-deficient (Tri5) mutant. Microbiology. PMID 10931910
- Proctor RH et al. (1995) Reduced virulence of Gibberella zeae caused by disruption of a trichothecene toxin biosynthetic gene. Mol Plant Microbe Interact. PMID 8589414
- Proctor RH et al. (1997) Restoration of wild-type virulence to Tri5 disruption mutants of Gibberella zeae via gene reversion and mutant complementation. Microbiology. PMID 9274012